Receptor: Ano1
Organism: Mus musculus
Protein name: Anoctamin-1

Ligands in cell-cell communication lists:
- Calcium: listed by MEBOCOST; metabolite channel
- D-myo-Inositol 3,4,5,6-tetrakisphosphate: listed by MEBOCOST; metabolite channel